Regulon: INO2 regulon
Organism: Saccharomyces cerevisiae S288c
Source: YEASTRACT+ (part 1 of 3)
Targets: 5070 genes: 1185 with DNA binding evidence, 4855 with expression evidence, 970 with both
Sign: positive means that the factor raises the gene's expression
Systematic name: YDR123C
Product: Ino2p

lacZ - wt vs mutant promoter sequence (direct evidence; Grauslund 1999, PMID 10536147). Strain S288c. Condition: Medium 3% glycerol. Genes positively regulated (1):
GUT1

Chip-on-chip (direct evidence; Workman 2006, PMID 16709784). Strain S288c. Genes bound (4):
ITR1, FAS1, CDS1, RKM3

ChIP (direct evidence; El Kaderi 2009, PMID 19602510). Strain S288c. Genes bound (1):
INO1

ChIP (direct evidence; Shetty 2010, PMID 20935143). Strain S288c. Condition: Without Inositol and Cholin. Genes bound (1):
INO1

ChIP (direct evidence; He 2012, PMID 22182244). Strain S288c. Condition: high phosphate medium no inositol and choline (10 mM inositol for auxotrophies). Genes bound (1):
PHO5

ChIP (direct evidence; Kliewe 2017, PMID 27743455). Strain S288c. Condition: inositol + choline supplementation. Genes positively regulated (1):
OPI1

lacZ - wt vs mutant promoter sequence (direct evidence; Li 1993, PMID 8264542). Strain S288c. Genes bound (1):
HNM1

Chip-on-chip (direct evidence; Lee 2002, PMID 12399584). Strain S288c. Condition: YPD medium; mid-log phase. Genes bound (36):
SNT1, ENA5, TAF12, SWI5, EKI1, YDR278C, THI74, ITR1, YEF1, UTR2, ZRG8, SAH1, STF2, PTI1, KEL2, ARG4, RPS4B, YAK1, SOD1, LOT5, FAS1, MSN4, SMF3, RCK2, NIT3,
YMR306C-A, SSB2, PSD1, LAP2, ACC1, COT1, SSO1, FAS2, AXL1, CDS1, YNCD0021C

Chip-on-chip (direct evidence; Harbison 2004, PMID 15343339). Strain S288c. Condition: YPD medium; mid-log phase. Genes bound (48):
PWP2, GIT1, KNH1, SWI5, EKI1, STB3, YDR274C, TLD1, YDR278C, SSF2, HXT3, ITR1, KEL2, PUP2, OPI1, INO1, YJL152W, IRC9, YAK1, RPB4, YJL119C, PHO86, SOD1, ADO1, FAS1,
SMF3, UPS2, YLR169W, YLR171W, VMA6, RPL6B, HMG1, MOT3, NOP13, YNL171C, PSD1, CPT1, NRK1, ACC1, TIM23, WTM1, RPL33B, COT1, FAA1, FAS2, GEM1, CDS1, RKM3

ChIP-exo (direct evidence; Bergenholm 2018, PMID 30073202). Strain CEN.PK 113-5D. Condition: Steady state aerobic chemostat cultivation at 30 .C in glucose-limited minimal medium containing vitamins and trace metals and maintained at pH 5.0. Genes bound (614):
CYC8, RAD16, EHT1, RPL21A, COS111, PYC2, PHO89, MAL33, HIS4, FRM2, CIT2, YCR006C, DFP3, SAT4, ADY2, ADP1, PGK1, PMP1, RPS14A, BPH1, ELO2, PWP2, TAH1, BUD31, GIT1,
YCR101C, PAU3, INH1, RPL35B, CDC48, HNT1, YDL124W, THI3, MRK1, PSA1, KNH1, STP4, SIT4, BSC1, GPD1, ENA1, RSM10, HEM13, TPI1, IPT1, SNF11, SED1, GIS1, INO2, YDR124W,
SAC6, CCW22, SWI5, EKI1, CPR1, RPA14, STB3, SND1, CCT6, UME6, MSS4, UPC2, ADR1, HTB1, HTA1, VHS1, YAP6, TLD1, PMP3, SUR2, ATP5, BFR2, GIC2, SSF2, HXT6,
HXT3, TRP4, ATO3, EFT2, SAC7, PDR15, UTP6, RPS18A, YHP1, PPN1, RIB3, ITR1, SEC20, SAM2, PSP1, GNP1, SMT3, SNA2, HXT13, PRB1, SDD1, HAT2, GLY1, IES6, UTR2,
ANP1, HYP2, PMP2, GTT3, GCN4, MNN1, AFG3, ISC1, SBH2, GPA2, CHO1, ZRG8, EDC2, SAH1, ACA1, SPO73, HIS1, FCY2, GPP2, THO1, VHR2, ALD5, DOT6, MET6, IES5,
FTR1, LSM5, YER152C, OXA1, YER158C, TOG1, PUG1, YFL064C, YFL063W, EPL1, BUD27, FRS2, GAT1, MDJ1, HSP12, GSY1, IGD1, FAB1, RPL2A, QCR6, HXK1, ZRT1, TAD1, MIG2, STR3,
RAD54, SUT1, RCK1, SOH1, MET13, YGL118C, CDC20, SNF4, HNM1, PYC1, SDS23, OLE1, RIM8, MIG1, MSB2, POP6, GSC2, BUD9, YGR050C, FMP48, ERG25, YGR067C, PIL1, PDC6, CTT1,
MEP1, YGR122W, PPT1, YGR126W, YGR130C, FHN1, TPO2, CBF2, SKN1, RPL24B, GPC1, GTO1, CYS4, CHO2, RTS3, PUS6, PSD2, ERG1, ATF2, RNR4, PCT1, ADE3, PHO81, YHB1, KEL2,
PUP2, ENO1, SCW4, PXR1, YOR1, YHL041W, GUT1, ECM29, YHL026C, SNF6, RIM4, OPI1, STE20, MRP4, OSH7, STP2, ERG11, ARG4, RPS27B, ECM12, YHR033W, FSH1, HTD2, PCL5, KSP1,
SAM35, HXT1, HXT5, PAL2, GRE3, DMA1, TOM71, LSM12, EPT1, YCK1, ARO9, YAP1801, MPC2, PRP8, ENO2, ROF1, GND1, YHR214W, IMD2, TMA108, OM45, RPL16A, POG1, RPI1, RHO3,
XBP1, SGA1, RGI2, VHR1, YIL055C, GPP1, SYG1, BCY1, ULP2, HIS6, FAF1, RPL2B, YIR016W, YAP5, SET2, ERG20, CIS3, INO1, YJL150W, SMT1, IDS2, RPB4, MRS3, YJL119C, PHO86,
NCA3, ASF1, SET4, GSH1, LSB6, RNR2, TPH3, MPP10, MHO1, ESS1, ANB1, CYC1, OPI3, HOC1, IME1, VPS25, URA8, SOD1, ADO1, RSM7, YJR115W, TDA4, JHD2, ATP2, RSF2,
XPT1, RPS4A, HMS2, MNN4, FAS1, HAP4, CWP2, CWP1, RGT1, YLL059C, HSU1, TPO1, SMF3, YLR108C, AHP1, CCW12, YLR112W, HOG1, USB1, CKI1, SLS1, PUT1, UPS2, YLR171W, THI7,
NDL1, HAP1, YLR278C, PUT7, ECM38, EXG1, TMA10, NIT3, LUG1, ILV5, ATG33, SEC61, CSR1, YLR415C, VPS36, DIF1, VMA6, RPL6B, PHO84, GTR1, YML101C-A, TSL1, RPM2, YML089C, UFO1,
HMG1, CYB2, YML053C, SUR7, YML009C-A, ERG6, YAP1, GIS4, TRM12, PLB1, ADI1, HXT2, ERG5, SOK2, SPO20, FAR8, RSF1, MSN2, MOT3, ISF1, ADH3, YMR084W, LAF1, SPG4, RPL15B,
NCW1, GID8, GAT2, NDE1, HSC82, ICY1, CLN1, CUS1, YHM2, COA6, FAA4, SAP30, YMR265C, RSN1, GAS1, YMR316C-A, YMR317W, SNO4, ERR3, MCK1, MRPS18, PCL1, MET2, VPS75, ZWF1,
PDR16, YNL208W, CHS1, UBP10, YNL179C, RPS3, NOP13, PSD1, RIA1, YGP1, PGA2, LSM7, MPF1, YNL134C, CPT1, NRK1, LEU4, MET4, AVT4, EOS1, POR1, YIP3, PBI2, PHO91, YNR014W,
ACC1, TIM23, PAU20, ZPS1, MDY2, SHR5, ZEO1, INO4, NDJ1, PHM7, MAM3, GPD2, ARG1, DDR2, YOL035C, MDM38, HTZ1, PLB3, RCL1, AUS1, HSP10, HMS1, RSB1, YOR062C, RPL3,
CYT1, NRT1, YOR082C, LPX1, ECM3, CRC1, RAS1, RGS2, IDH2, ATG40, PDR5, YRR1, DDP1, GAC1, GSP2, YOR186W, THI72, MGM1, STE4, WTM1, RPL33B, IRC13, ENV9, SRL1, HRK1,
PAC1, TPO4, MOD5, MCH5, FAA1, HSH49, YOR342C, TYE7, PUT4, CIN1, MSC6, GDS1, ALD4, GDH1, AMF1, ATG41, RPL36B, SSO1, FAS2, GRE1, FMP40, CUP9, OYE3, DAP1, YPL162C,
FRK1, GIP3, ISU1, CAR1, SSU1, RPS6A, MOT1, RPS9A, YPL068C, RGL1, ALD6, SUR1, LCL1, DIG1, CAM1, EGD1, PMA2, SKS1, RMI1, SWI1, CIP1, RQC2, PDH1, REC8, HAA1,
CMR3, YOP1, APL4, CSR2, GLN1, YPR063C, ROX1, LTP1, RGC1, CTR1, SEC23, AQY1, ACS1, FLC2, CLN3, SSA1, EFB1, YAT1, SRO77, COR1, ECM13, FUI1, PRE7, YBL029C-A, YBL029W,
ACH1, HTA2, HTB2, DSF2, CDS1, RKM3, REB1, REG2, YBR051W, YBR053C, NRG2, TIP1, BAP2, SLM4, ECM33, TEC1, RPL19A, AAC3, YBR085C-A, PRY1, TDH1, CHM7, UBX6, GYP6, MHP1,
YBR196C-A, TYC1, YER053C-A, YGL007C-A, YGR146C-A, LSO2, IMT2, YIL046W-A, DPI8, YKL096C-B, YKL068W-A, LYS21, RRT15, EMT5, YML100W-A, CMC4, YNL277W-A, YNL054W-A, MCO10, YOR032W-A, YOR316C-A, SPO24, SNR3, SNR50, SUF2,
SUP5, SUP61, YGR161W-C, YNL054W-B, YNCN0006W, YNCP0011C, YNCG0033W, YNCE0005W, YNCO0008W, YNCH0003C, YNCG0018C, YNCK0011C, NAG1, RUF23

ChIP-exo (direct evidence; Bergenholm 2018, PMID 30073202). Strain CEN.PK 113-5D. Condition: Steady state aerobic chemostat cultivation at 30 .C in ethanol-limited minimal medium containing vitamins and trace metals and maintained at pH 5.0. Genes bound (704):
CYC8, RAD16, HSL7, CKS1, EHT1, RPS6B, RPL21A, COS111, PYC2, PCS60, OM14, AAG1, THI2, PHO89, MAL33, PDI1, GLK1, HIS4, FRM2, PGS1, CIT2, YCR006C, ADY2, ADP1, PGK1,
PMP1, PWP2, TAH1, YCR064C, HCM1, GIT1, YCR101C, PAU3, DLD1, PAR32, RPL35B, CDC48, HNT1, YDL124W, LUC7, NDE2, THI3, MRK1, RXT3, RPL31A, KNH1, STP4, SIT4, BSC1, RTK1,
GPD1, YDL012C, GRX6, YDR008C, GAL3, SNQ2, ENA1, RSM10, NRG1, TPI1, IPT1, SNF11, SED1, GIS1, INO2, YDR124W, SAC6, CCW22, SWI5, EKI1, CPR1, RPA14, STB3, HSP42, SND1,
CCT6, UME6, MSS4, ADR1, COX20, HEM1, VHS1, YAP6, TLD1, PMP3, SUR2, ATP5, BFR2, GIC2, SSF2, HXT6, TRP4, ATO3, EFT2, SAC7, PDR15, UTP6, RPS18A, YHP1, PPN1,
RIB3, ITR1, SEC20, SAM2, PSP1, GNP1, SMT3, SNA2, STL1, YEL073C, HXT13, PRB1, GLY1, IES6, UTR2, ANP1, HYP2, PMP2, GTT3, GCN4, MIT1, MNN1, AFG3, SPC25, ISC1,
CHO1, ZRG8, EDC2, SAH1, ACA1, SPO73, FCY2, GPP2, THO1, VHR2, ALD5, PTP3, DOT6, MET6, IES5, PUP3, RAD51, SLX8, RPL23B, COM2, RPS26B, YER137C, FTR1, LSM5, YER152C,
OXA1, YER158C, YER189W, YFL064C, YFL063W, GYP8, STE2, EPL1, BUD27, FRS2, GAT1, MDJ1, HSP12, GSY1, IGD1, FAB1, RPL2A, QCR6, CDC26, HXK1, TAD1, STR3, RAD54, SUT1, SOH1,
MET13, MON1, RPS2, YGL118C, CDC20, SNF4, HNM1, PYC1, SDS23, OLE1, RIM8, MIG1, POP6, GSC2, YGR050C, FMP48, ERG25, YGR067C, PIL1, PDC6, CTT1, MEP1, YGR122W, YGR130C, FHN1,
TPO2, CBF2, SKN1, RPL24B, GPC1, GTO1, CYS4, CHO2, RTS3, PSD2, ERG1, RNR4, PCT1, ADE3, PHO81, YHB1, KEL2, MGA1, PUP2, ENO1, SCW4, PXR1, YOR1, BIO2, YHL041W,
GUT1, ECM29, OCA5, WSC4, YHL026C, SNF6, RIM4, OPI1, STE20, MRP4, OSH7, STP2, ERG11, TDA3, RPL27A, ARG4, YHR033W, FSH1, HTD2, PCL5, KSP1, SAM35, HXT1, HXT5, PAL2,
GRE3, DMA1, TOM71, EPT1, YCK1, ARO9, YAP1801, MPC2, PRP8, ENO2, ROF1, OYE2, RPS4B, MNL1, YHR210C, YHR214W, IMD2, SUC2, GUT2, RRD1, TMA108, OM45, RPL16A, POG1, QDR2,
RPI1, RHO3, XBP1, SGA1, RPS24B, RGI2, VHR1, YIL055C, YIL054W, GPP1, SYG1, MET30, BCY1, ULP2, HIS6, FAF1, PDR11, YIL012W, TIR3, FAA3, DAL7, MGA2, SET2, ERG20, CIS3,
INO1, YJL152W, YJL150W, SMT1, IDS2, RPB4, MRS3, YJL119C, PHO86, NCA3, ASF1, YJL107C, IME2, RNR2, MPP10, MHO1, ANB1, CYC1, APS2, PTK2, OPI3, HOC1, MIR1, BNA2, IME1,
SFC1, SOD1, ADO1, RSM7, YJR115W, JHD2, ATP2, RSF2, XPT1, RPS4A, HMS2, BAT2, MNN4, FAS1, YKL162C-A, HAP4, CWP2, CWP1, RRP14, TEF4, YKL063C, MSN4, MMO1, IXR1, YKL030W,
YLL059C, HSU1, AQY2, UBI4, YLL037W, TPO1, IZH3, SMF3, PDC1, SPT8, ERG3, GAL2, SUL2, YLR108C, AHP1, CCW12, YLR112W, HOG1, CKI1, SLS1, PUT1, UPS2, YLR171W, THI7, CQD2,
NDL1, HAP1, YLR278C, PUT7, ATP14, YLR297W, EXG1, TMA10, KAP95, YLR349W, NIT3, LUG1, ILV5, ATG33, FBP1, SEC61, CSR1, BDF1, YLR400W, DUS3, YLR402W, RPL31B, GAG1, DIF1, CAR2,
VMA6, RPL6B, PAU4, PHO84, GTR1, CUE4, TSL1, RPM2, YML089C, UFO1, HMG1, CYB2, YML053C, SUR7, YOX1, YML6, RPS17A, YML009C-A, GIS4, TRM12, PLB1, ADI1, ANY1, ERG5, SOK2,
SPO20, FAR8, RSF1, MSN2, ARA2, MCM1, MOT3, ISF1, ADH3, YMR084W, LAF1, SPG4, RPL15B, NCW1, GID8, GAT2, PSO2, RIM11, NDE1, HSC82, SGS1, YMR194C-A, ICY1, CLN1, CUS1,
YHM2, RPL20A, COA6, FAA4, HOR7, YMR265C, RSN1, GAS1, YMR316C-A, YMR317W, SNO4, ERR3, MCK1, MRPS18, PCL1, MET2, VPS75, ZWF1, PDR16, POP1, ADE12, YNL208W, YNL194C, YNL193W, CHS1,
UBP10, YNL179C, RPS3, NOP13, PSD1, RIA1, YGP1, PGA2, LSM7, MPF1, CPT1, NRK1, LEU4, MET4, AVT4, RAS2, EOS1, AQR1, POR1, YIP3, IDH1, NCE103, PBI2, ATO2, ACC1,
TIM23, RCF2, BDS1, PAU20, ZPS1, MDH2, TRM13, MDY2, ZEO1, INO4, NDJ1, PHM7, MAM3, GPD2, ARG1, DDR2, RPS15, RPP2A, MDM38, HTZ1, PLB3, RCL1, CSI2, HSP10, AHC1,
HST3, HMS1, RSB1, YOR062C, RPL3, CYT1, NRT1, YOR082C, LPX1, ECM3, RKI1, RPS7A, RGS2, IDH2, ATG40, PDR5, THI72, MGM1, STE4, WTM1, RPL33B, IRC13, HRK1, PAC1, TPO4,
MOD5, YOR302W, MCH5, YOR314W-A, COT1, FAA1, HSH49, YOR342C, TYE7, PUT4, CIN1, MSC6, GDS1, ALD4, GDH1, AMF1, SAM3, ATG41, RPL36B, SSO1, FAS2, USV1, CUP9, OYE3, DAP1,
YPL162C, PRM4, FRK1, GIP3, ISU1, CAR1, SSU1, RPS6A, MOT1, RPS9A, YPL068C, RGL1, ALD6, PDR12, SUR1, EGD1, PMA2, SKS1, RMI1, VTC3, CTF19, SWI1, HST2, CIP1, RQC2,
PDH1, REC8, HAA1, CMR3, EAF3, YME1, YOP1, APL4, CSR2, GLN1, VMA13, YPR063C, ROX1, LTP1, RGC1, CTR1, NOC4, ASN1, YPR148C, NCE102, SUE1, SEC23, AQY1, ACS1, FLC2,
CLN3, SSA1, EFB1, YAT1, SWH1, SRO77, RPS8A, KTI11, TOD6, COR1, ECM13, FUI1, PRE7, PET9, YBL029C-A, YBL029W, ACH1, HTA2, HTB2, DSF2, CDS1, RKM3, REB1, REG2, YBR051W,
YBR053C, NRG2, TIP1, BAP2, SLM4, ECM33, TEC1, RPL19A, AAC3, YBR085C-A, PRY1, PRY3, CHM7, UBX6, GYP6, MHP1, COQ21, TYC1, YER053C-A, YER188C-A, YGL007C-A, LSO2, IMT2, YIL046W-A, YIR018C-A,
DPI8, YKL096C-B, YKL068W-A, LYS21, RRT15, EMT5, YML100W-A, CMC4, YNL054W-A, YOL166W-A, MCO10, YOR032W-A, YOR316C-A, SPO24, SNR3, SUP5, SUP61, YGR161W-C, YNL054W-B, YNCP0011C, YNCE0005W, YNCO0008W, YNCH0003C, YNCG0018C, YNCK0011C,
NAG1, RUF23, YER145C-A, YJL077W-A

ChIP-exo (direct evidence; Bergenholm 2018, PMID 30073202). Strain CEN.PK 113-5D. Condition: Steady state aerobic chemostat cultivation at 30 .C in nitrogen-limited minimal medium containing vitamins and trace metals and maintained at pH 5.0. Genes bound (133):
EHT1, COS111, KNH1, BSC1, BAP3, HEM12, TPI1, SAC6, SWI5, EKI1, TLD1, HXT6, HXT3, PDR15, ITR1, YEL073C, UTR2, MNN1, CHO1, ZRG8, EDC2, SAH1, MET6, IES5, YER152C,
OXA1, MIG2, STR3, MET13, HNM1, RPL7A, PYC1, SDS23, OLE1, YGR050C, FMP48, TPO2, CBF2, CHO2, PSD2, PUP2, ENO1, YHL041W, OPI1, HXT1, IMD2, RPI1, RHO3, SYG1, INO1,
YJL152W, YJL150W, NPA3, OPI3, MOG1, HOC1, SOD1, ADO1, RSF2, RPS4A, HMS2, FAS1, YLR108C, AHP1, UPS2, YLR171W, HMG1, CYB2, GIS4, TRM12, ERG5, FAR8, RSF1, MOT3, YMR084W,
HSC82, COA6, FAA4, GAS1, PCL1, YNL179C, RPS3, CPT1, NRK1, AVT4, YIP3, PBI2, ACC1, TIM23, NDJ1, ARG1, HMS1, YOR062C, RPL3, MGM1, STE4, WTM1, RPL33B, IRC13, FAA1,
HSH49, TYE7, YOR345C, FAS2, OYE3, DAP1, SSU1, MOT1, RPS9A, SUR1, SKS1, RMI1, CMR3, YOP1, GLN1, CDS1, RKM3, NRG2, TIP1, TEC1, RPL19A, AAC3, YBR085C-A, UBX6, YGL007C-A,
LSO2, YIL046W-A, YKL068W-A, YOR316C-A, SNR3, SUP5, YNCP0011C, YNCK0011C

ChIP-exo (direct evidence; Bergenholm 2018, PMID 30073202). Strain CEN.PK 113-5D. Condition: Steady state chemostat cultivation at 30 .C in oxygen- and glucose-limited minimal medium containing vitamins and trace metals and maintained at pH 5.0. Genes bound (240):
EHT1, YBR178W, RPL21A, PYC2, MAL33, ELO2, GIT1, RPL35B, CDC48, HNT1, YDL124W, THI3, KNH1, STP4, SIT4, BSC1, YDL012C, GRX6, TPI1, IPT1, SNF11, SAC6, CCW22, SWI5, EKI1,
STB3, UPC2, ADR1, VHS1, TLD1, SUR2, SSF2, HXT6, PDR15, YHP1, PPN1, ITR1, SEC20, SAM2, GNP1, SMT3, SNA2, HXT13, UTR2, MNN1, AFG3, ISC1, CHO1, ZRG8, EDC2,
SAH1, FCY2, YER152C, OXA1, YER158C, GSY1, QCR6, HXK1, TAD1, STR3, RAD54, SUT1, SOH1, MET13, YGL118C, CDC20, HNM1, SDS23, OLE1, YGR067C, ASK10, TPO2, CBF2, RPL24B, GPC1,
CHO2, ATF2, KEL2, PUP2, ENO1, RAD2, TNA1, PXR1, YOR1, YHL041W, OSH7, YHR033W, PCL5, KSP1, SAM35, HXT1, EPT1, ROF1, IMD2, RPI1, RHO3, RGI2, VHR1, SET2, ERG20,
INO1, YJL152W, YJL150W, RPB4, MRS3, YJL119C, PHO86, NCA3, ASF1, MHO1, ANB1, CYC1, VPS25, URA8, RSF2, MET5, IML1, RPS4A, HMS2, DAN1, FAS1, CWP2, RRP14, TEF4, RGT1,
URB1, YLR108C, AHP1, UPS2, YLR171W, YEF3, YLR278C, PUT7, ILV5, ATG33, VMA6, RPL6B, RPM2, YML089C, UFO1, HMG1, CYB2, YML018C, PSP2, GIS4, TRM12, ERG5, FAR8, RSF1, MOT3,
ADH3, YMR084W, HSC82, ICY1, COA6, FAA4, GAS1, PCL1, MET2, YNL179C, RPS3, NOP13, PSD1, CPT1, NRK1, LEU4, MET4, AVT4, POR1, YIP3, YNL043C, PBI2, CIT1, ACC1, TIM23,
TRM11, HRP1, NDJ1, ARG1, HMS1, ECM3, ATG40, PDR5, THI72, MGM1, STE4, WTM1, RPL33B, IRC13, FAA1, HSH49, TYE7, ATG41, FAS2, MF(ALPHA)1, OYE3, DAP1, YPL162C, SSU1, YPL068C,
RGL1, SUR1, LCL1, EGD1, PMA2, CMR3, YOP1, GLN1, NOT5, RGC1, SSA1, EFB1, SRO77, CDS1, RKM3, REG2, NRG2, TIP1, SLM4, ECM33, TEC1, YBR085C-A, CHM7, UBX6, GYP6,
MHP1, TYC1, YGL007C-A, DPI8, CMC4, YNL054W-A, YOR316C-A, SPO24, SNR3, SUP5, YNL054W-B, YNCP0011C, YNCN0017W, YNCN0009W, YNCE0005W

ChIP-exo (direct evidence; Holland 2019, PMID 30976803). Strain CEN.PK 113-5D. Condition: Cells were cultivated in chemostats in anaerobic glucose limited medium with a dilution rate of 0.1 h-1 at 30.C. Samples were collected after steady state was achieved for 48-60 h. Genes bound (266):
CYC8, EHT1, PGI1, COS111, PYC2, MAL33, CIT2, PMP1, PWP2, BUD31, HNT1, YDL124W, THI3, KNH1, SIT4, BSC1, BAP3, TPI1, IPT1, SNF11, SAC6, SWI5, EKI1, STB3, SND1,
CCT6, UPC2, ADR1, HTB1, HTA1, TLD1, ATP5, BFR2, GIC2, SSF2, HXT7, HXT6, PDR15, YHP1, PPN1, ITR1, LCD1, SAM2, GNP1, SMT3, SNA2, GLY1, UTR2, HYP2, MCM3,
PMP2, GTT3, MNN1, AFG3, CHO1, YER034W, EDC2, SAH1, HIS1, FCY2, VHR2, MET6, IES5, YER152C, PET122, OXA1, GSY1, RPL2A, QCR6, HXK1, TAD1, STR3, RAD54, SCS3, MET13,
CDC20, HNM1, PYC1, MIG1, COG7, GSC2, PIL1, GPC1, GTO1, CYS4, CHO2, ERG1, ATF2, RNR4, YCH1, ADE3, YHB1, KEL2, ENO1, YOR1, OPI1, ARG4, HTD2, PCL5, SAM35,
HXT5, DMA1, COX23, EPT1, YAP1801, MPC2, RPL16A, XBP1, VHR1, SYG1, MET30, BCY1, ULP2, PDR11, ERG20, CIS3, INO1, SNA3, DAS1, YAK1, RPB4, MRS3, PHO86, NCA3, RNR2,
MPP10, CYC1, OPI3, MOG1, MIR1, BNA2, URA8, SOD1, ADO1, XPT1, MET5, HMS2, FAS1, CWP2, RGT1, UBI4, TPO1, LOT6, IZH3, SMF3, YLR108C, AHP1, USB1, CKI1, RRN5,
UPS2, YEF3, HAP1, YHC1, KAP95, NIT3, ILV5, CSR1, DUS3, SFP1, VPS36, CAR2, RPL6B, PHO84, RPM2, UFO1, HMG1, TEM1, RPS1B, CYB2, YML6, RPS17A, YML018C, PSP2, GIS4,
PLB1, ERG5, FAR8, RSF1, MOT3, ADH3, GAT2, HSC82, ICY1, CLN1, COA6, GAS1, PCL1, CHS1, NOP13, RPL42A, PGA2, ALF1, CPT1, NRK1, MET4, AVT4, EOS1, YIP3, PBI2,
ACC1, ZEO1, PHM7, ARG1, DDR2, RPS15, RPP2A, HTZ1, ECM3, NUP1, KTR1, RGS2, PDR5, YRR1, DDP1, STE4, WTM1, RPL33B, TPO4, CPA1, SFG1, COT1, FAA1, HSH49, TYE7,
PUT4, GDS1, GDH1, ATG41, FAS2, MF(ALPHA)1, SSU1, RPS6A, ALD6, EGD1, VTC3, CTF19, RQC2, CHL1, VMA13, NOT5, LTP1, CUR1, ACS1, FLC2, SSA1, EFB1, SRO77, ROX3, RPL32,
YBL055C, YBL029C-A, MNN2, CPP1, CDS1, RKM3, REB1, REG2, SLM4, ECM33, TEC1, YBR085C-A, GWT1, UBX6, CMC4, SPO24

ChIP-exo (direct evidence; Holland 2019, PMID 30976803). Strain CEN.PK 113-5D. Condition: Cells were cultivated in chemostats in ethanol limited medium with a dilution rate of 0.1 h-1 at 30.C. Samples were collected after steady state was achieved for 48-60 h. Genes bound (520):
CYC8, TEF2, HSL7, CKS1, ADH5, ICS2, EHT1, RPS6B, RPL21A, PGI1, COS111, PYC2, PCS60, OM14, AAG1, THI2, PHO89, MAL33, HIS4, PGS1, CIT2, ADY2, ADP1, PGK1, PMP1,
RPS14A, ELO2, PWP2, BUD31, INH1, DLD1, PAR32, RPL35B, CDC48, HNT1, YDL124W, SRP14, THI3, MRK1, RPL31A, KNH1, SIT4, BSC1, RTK1, GPD1, GRX6, GAL3, SNQ2, LYS14, RSM10,
NRG1, TPI1, IPT1, SNF11, INO2, SAC6, SWI5, EKI1, CPR1, RPA14, STB3, HSP42, SND1, CCT6, UME6, MSS4, ADR1, VHS1, TLD1, PMP3, SUR2, ATP5, BFR2, GIC2, SSF2,
HXT7, HXT6, ATO3, SAC7, PDR15, RPS18A, YHP1, PPN1, RIB3, ITR1, LCD1, SAM2, GNP1, SMT3, SNA2, YDR541C, HXT13, PRB1, SOM1, GLY1, IES6, UTR2, HYP2, MCM3, PMP2,
GTT3, MNN1, AFG3, SPC25, SBH2, GPA2, CHO1, YER034W, EDC2, SAH1, HIS1, FCY2, THO1, VHR2, ARG56, ALD5, DOT6, MET6, IES5, PUP3, RAD51, SLX8, RPL23B, COM2, YER152C,
PET122, OXA1, BUR6, EPL1, BUD27, GAT1, MDJ1, HSP12, GSY1, IGD1, RPL2A, QCR6, HXK1, TAD1, STR3, RAD54, SUT1, SCS3, MET13, RPS2, CDC20, SNF4, TOS8, HNM1, PYC1,
SDS23, OLE1, MIG1, GSC2, ERG25, PIL1, CTT1, MEP1, PPT1, YGR130C, FHN1, SKN1, GPC1, GTO1, CYS4, CHO2, PSD2, ERG1, RNR4, YCH1, ADE3, YHB1, KEL2, ENO1, SCW4,
YOR1, GUT1, WSC4, SNF6, RIM4, OPI1, STE20, STP2, ARG4, FSH1, HTD2, PCL5, SAM35, HXT5, GRE3, DMA1, COX23, EPT1, ARO9, YAP1801, MPC2, ENO2, OYE2, GND1, GUT2,
OM45, RPL16A, POG1, RPI1, XBP1, VHR1, SYG1, MET30, BCY1, ULP2, HIS6, FAF1, PDR11, TIR3, FAA3, MET28, YAP5, ERG20, CIS3, INO1, SNA3, IDS2, YAK1, RPB4, MRS3,
PHO86, NCA3, PRM10, RNR2, MPP10, MHO1, CYC1, APS2, PTK2, OPI3, MOG1, MIR1, BNA2, SFC1, SOD1, ADO1, RSM7, ATP2, RSF2, XPT1, HMS2, BAT2, FAS1, HAP4, CWP2,
RRP14, TEF4, MSN4, FBA1, IXR1, PRY2, UTH1, AQY2, UBI4, TPO1, DPS1, POM34, PSR2, IZH3, SMF3, RPS0B, SHM2, SUL2, GIS3, YLR108C, AHP1, HOG1, USB1, CKI1, RRN5,
ACS2, RNH203, UPS2, APS1, IDP2, PEX13, HMX1, ENT2, CQD2, HAP1, GSY2, YLR297W, YHC1, EXG1, MET17, ATG39, MRPL15, TMA10, MID2, RPS25B, CIS1, KAP95, NIT3, TAL1, ILV5,
ARC18, ROM2, FBP1, CSR1, SWC7, VAC14, REH1, RPS29A, BDF1, DUS3, SFP1, RPL31B, PUN1, VPS36, DIF1, CAR2, RPL6B, PHO84, NDI1, CUE4, TSL1, RPM2, UFO1, HMG1, CYB2,
SUR7, YOX1, YML6, RPS17A, MRPL39, GIS4, PLB1, ANY1, HXT2, ERG5, FAR8, RSF1, MSN2, MOT3, ADH3, SPG4, GID8, GAT2, NDE1, HSC82, SGS1, SPG5, ICY1, CLN1, CUS1,
YHM2, RPL20A, COA6, HOR7, SAP30, GAS1, MCK1, MRPS18, PCL1, VPS75, PDR16, YNL208W, YNL194C, CHS1, UBP10, NOP13, PSD1, RPL42A, YGP1, PGA2, ALF1, FYV6, KRE33, CPT1, NRK1,
LEU4, MET4, AVT4, RHO2, EOS1, POR1, YIP3, HHT2, HHF2, PBI2, ATO2, ACC1, BDS1, ZPS1, MDY2, SHR5, ZEO1, INO4, PHM7, GPD2, ARG1, DDR2, RPS15, RPP2A, MDM38,
MIM1, DIS3, TAT2, HTZ1, CSI2, AHC1, HST3, YNG1, CYT1, NRT1, WHI5, LPX1, ECM3, RKI1, RPS7A, RGS2, IDH2, PDR5, YRR1, DDP1, STE4, ISU2, HER1, WTM1, RPL33B,
TPO4, CPA1, MCH5, SFG1, COT1, FAA1, HSH49, SNC2, PDR10, YOR342C, TYE7, PUT4, GDS1, ALD4, GDH1, SAM3, MDL2, CLN2, ATG41, RPL36B, SSO1, FAS2, PRM4, KIP2, GIP3,
ISU1, CAR1, SSU1, RPS6A, MOT1, RPS9A, ALD6, LGE1, LEE1, EGD1, VTC3, CTF19, HST2, CIP1, RQC2, CHL1, PDH1, HAA1, EAF3, YME1, CSR2, VMA13, LTP1, RGC1, CTR1,
ASN1, SUE1, DPM1, ACS1, FLC2, CDC19, CYS3, SSA1, EFB1, YAT1, SRO77, RPS8A, KTI11, YBL055C, COR1, ECM13, FUI1, PET9, YBL029C-A, ACH1, SCT1, HTA2, HTB2, CDS1, RKM3,
REB1, REG2, NRG2, BAP2, SLM4, ECM33, TEC1, RPL19A, AAC3, YBR085C-A, GWT1, PRY1, PRY3, TDH1, UBX6, MHP1, LSO2, LYS21, CMC4, SPO24

ChIP-exo (direct evidence; Holland 2019, PMID 30976803). Strain CEN.PK 113-5D. Condition: Cells were cultivated in chemostats in respiratory glucose limited medium with a dilution rate of 0.1 h-1 at 30.C. Samples were collected after steady state was achieved for 48-60 h. Genes bound (454):
CYC8, EHT1, RPS6B, RPL21A, PGI1, COS111, PYC2, MAL33, HIS4, PGS1, CIT2, SAT4, ADY2, ADP1, PGK1, PMP1, RPS14A, ELO2, PWP2, YIH1, TAH1, BUD31, INH1, RPL35B, CDC48,
HNT1, YDL124W, SRP14, THI3, MRK1, KNH1, SIT4, BSC1, GPD1, GRX6, GAL3, LYS14, RSM10, HEM13, TPI1, IPT1, SNF11, INO2, SAC6, SWI5, EKI1, CPR1, RPA14, STB3, SND1,
CCT6, UME6, MSS4, UPC2, ADR1, HTB1, HTA1, VHS1, TLD1, PMP3, ATP5, BFR2, GIC2, SSF2, HXT7, HXT6, ATO3, PDR15, RPS18A, YHP1, PPN1, RIB3, ITR1, LCD1, SAM2,
GNP1, SMT3, FPR2, SNA2, HXT13, PRB1, SOM1, SDD1, GLY1, UTR2, HYP2, MCM3, PMP2, GTT3, MNN1, AFG3, SBH2, GPA2, CHO1, YER034W, EDC2, ARB1, PHM8, SAH1, HIS1,
FCY2, THO1, VHR2, ALD5, DOT6, MET6, IES5, SLX8, RPL23B, COM2, YER152C, PET122, OXA1, BUR6, EPL1, BUD27, GAT1, MDJ1, HSP12, GSY1, IGD1, RPL2A, QCR6, PHO4, HXK1,
TAD1, STR3, RAD54, RPL9A, SCS3, MET13, CDC20, SNF4, HNM1, PYC1, SDS23, OLE1, MIG1, GSC2, ERG25, PIL1, CTT1, MEP1, PPT1, YGR130C, FHN1, SKN1, GPC1, GTO1, CYS4,
CHO2, PSD2, ERG1, ATF2, RNR4, YCH1, ADE3, YHB1, KEL2, ENO1, SCW4, YOR1, GUT1, WSC4, SNF6, RIM4, OPI1, STE20, STP2, ARG4, FSH1, HTD2, PCL5, SAM35, HXT5,
GRE3, DMA1, COX23, EPT1, ARO9, YAP1801, MPC2, ENO2, GND1, GUT2, OM45, RPL16A, POG1, XBP1, VHR1, SYG1, MET30, BCY1, ULP2, HIS6, FAF1, PDR11, ERG20, CIS3, INO1,
SNA3, IDS2, YAK1, RPB4, MRS3, PHO86, NCA3, RNR2, MPP10, MHO1, TES1, CYC1, OPI3, MOG1, URA8, SOD1, ADO1, RSM7, ATP2, RSF2, XPT1, HMS2, JEN1, FAS1, HAP4,
CWP2, RRP14, TEF4, MSN4, RGT1, AQY2, UBI4, TPO1, DPS1, LOT6, POM34, PSR2, IZH3, SMF3, MEF1, SUL2, GIS3, ICT1, MIM2, ERG27, YLR108C, AHP1, HOG1, USB1, CKI1,
RRN5, ACS2, RNH203, UPS2, IDP2, PEX13, HMX1, ENT2, CQD2, HAP1, GSY2, YLR297W, YHC1, EXG1, MET17, TMA10, MID2, RPS25B, CIS1, KAP95, NIT3, ILV5, ARC18, ROM2, FBP1,
CSR1, SWC7, VAC14, REH1, RPS29A, BDF1, DUS3, SFP1, RPL31B, VPS36, DIF1, CAR2, RPL6B, PHO84, CUE4, RPM2, UFO1, HMG1, CYB2, SUR7, YOX1, MRPL39, GIS4, PLB1, HXT2,
ERG5, FAR8, RSF1, MSN2, MOT3, ADH3, SPG4, GID8, GAT2, RPL13B, RPS16A, NDE1, HSC82, SGS1, SPG5, ICY1, CLN1, COA6, HOR7, SAP30, RIT1, GAS1, MCK1, MRPS18, PCL1,
VPS75, PDR16, YNL208W, CHS1, UBP10, NOP13, PSD1, RPL42A, YGP1, PGA2, ALF1, YNL134C, CPT1, NRK1, LEU4, MET4, AVT4, RHO2, EOS1, POR1, YIP3, PBI2, PHO91, ACC1, MDY2,
SHR5, ZEO1, INO4, PHM7, GPD2, ARG1, DDR2, MDM38, MIM1, HTZ1, RCL1, AUS1, AHC1, HST3, YNG1, CYT1, NRT1, WHI5, LPX1, ECM3, RGS2, IDH2, PDR5, YRR1, DDP1,
GSP2, STE4, WTM1, RPL33B, ENV9, SRL1, TPO4, CPA1, MCH5, COT1, FAA1, HSH49, YOR342C, TYE7, PUT4, GDS1, ALD4, GDH1, MDL2, ATG41, RPL36B, SSO1, FAS2, GRE1, KIP2,
GIP3, ISU1, SSU1, RPS6A, MOT1, RPS9A, ALD6, DIG1, CAM1, EGD1, HST2, RQC2, CHL1, PDH1, HAA1, LTP1, RGC1, CTR1, ASN1, SUE1, CUR1, DPM1, ACS1, FLC2, CDC19,
CYS3, SSA1, EFB1, YAT1, SRO77, ECM13, FUI1, PET9, YBL029C-A, ACH1, CDS1, RKM3, REB1, REG2, NRG2, BAP2, SLM4, ECM33, TEC1, YBR085C-A, GWT1, PRY1, PRY3, TDH1, UBX6,
LSO2, LYS21, CMC4, SPO24

ChIP-exo (direct evidence; Holland 2019, PMID 30976803). Strain CEN.PK 113-5D. Condition: Cells were cultivated in chemostats in nitrogen limited medium with a dilution rate of 0.1 h-1 at 30.C. Samples were collected after steady state was achieved for 48-60 h. Genes bound (123):
EHT1, PMP1, BUD31, KNH1, TPI1, IPT1, SNF11, SWI5, EKI1, TLD1, HXT6, PDR15, ITR1, LCD1, SAM2, SNA2, UTR2, HYP2, MCM3, PMP2, GTT3, MNN1, CHO1, YER034W, EDC2,
SAH1, MET6, IES5, YER152C, PET122, OXA1, GAT1, TAD1, STR3, MET13, HNM1, PYC1, MIG1, GPC1, CHO2, PSD2, ERG1, KEL2, OPI1, HTD2, PCL5, SAM35, VHR1, SYG1, MET30,
INO1, YAK1, RPB4, MRS3, APS2, PTK2, OPI3, MOG1, SOD1, ADO1, HMS2, FAS1, HAP4, GAP1, SMF3, SHM2, YLR108C, AHP1, USB1, CKI1, ACS2, RNH203, UPS2, YHC1, RPL6B,
HMG1, CYB2, ERG5, FAR8, RSF1, MOT3, ADH3, GID8, GAT2, HSC82, GAS1, PCL1, PSD1, PGA2, ALF1, CPT1, NRK1, AVT4, YIP3, PBI2, ACC1, INO4, ARG1, MDM38, MIM1,
STE4, WTM1, RPL33B, TPO4, COT1, FAA1, HSH49, TYE7, GDS1, GDH1, FAS2, SSU1, ALD6, CTR1, CUR1, CDS1, RKM3, SLM4, ECM33, YBR085C-A, UBX6, LSO2, CMC4

ChIP-exo (direct evidence; Rossi 2021, PMID 33692541). Strain BY4741. Condition: YPD medium, 25.C. Genes bound (48):
TEF2, EHT1, EKI1, YDR274C, TLD1, YDR278C, TRR1, ITR1, SEC20, YEF1, UTR2, SAH1, RTF1, STR3, HNM1, CHO2, YOR1, UTP9, FLO11, INO1, OPI3, MOG1, ADO1, LOT5, FAS1,
YLR108C, AHP1, ACE2, USB1, CKI1, YLR159W, RSO55, LUG1, NAT4, MOT3, CPT1, NRK1, ACC1, TIM23, FAA1, ATG41, RPL36B, FAS2, GLN1, TEF1, CDS1, RKM3, YLR159C-A

ChEC-seq2 (direct evidence; PMID 37905156). Strain BY4741. Condition: Control. Genes bound (455):
CBP6, EHT1, RPS6B, YPC1, NTC20, RPS9B, COS111, MET8, YBR220C, RGD1, GBP2, STP22, YCL002C, RER1, CWH43, HSP30, ELO2, YCR043C, BUD31, PAU3, RPL41A, RPL35B, YDL109C, KIN28, RXT3,
RPL31A, PSA1, KNH1, SIT4, BAP3, PAA1, PPH3, INO2, YDR124W, SAC6, SWI5, EKI1, ENT5, UBC1, VPS64, SPC19, GCD6, UPC2, HTB1, HTA1, YAP6, GLO2, TLD1, YDR278C, SUR2,
HXT6, SEM1, LSM6, RGA2, ADE8, SIZ1, CAD1, SNX41, STP1, ITR1, LCD1, SAM2, YDR514C, SLF1, APA2, CAB1, YEL073C, UTR2, HYP2, MTC7, MCM3, YEL008W, MNN1, PRO3, CHO1,
ZRG8, YER034W, SAH1, ISD11, PIC2, HIS1, VHR2, YER066C-A, MOT2, PTC2, TRP2, MET6, IES5, NUP157, MAM1, YER135C, EPL1, BUD27, TAD1, COX13, STR3, LYS5, PEX14, MON1, RPS2,
CDC20, HNM1, SGF73, PYC1, SDS23, YGL034C, COG7, ERG26, YGR035C, YGR039W, KSS1, YGR050C, FMP48, MUP1, VHT1, YGR067C, PIL1, UTP22, YGR111W, YGR117C, RPS23A, PPT1, GPC1, GTO1, CYS4,
CHO2, NSR1, PUS6, PSD2, ATF2, FYV8, GPI1, CCH1, BNS1, YHB1, KEL2, ENO1, FOL2, YGR269W, PXR1, YOR1, YHL041W, YHL026C, SNF6, OPI1, STE20, OSH7, STP2, ARG4, PIH1,
NEL1, FSH1, HTD2, PAL2, DMA1, COX23, EPT1, RPL42B, CHS7, PAN6, NDC80, RHO3, SYG1, MET30, BCY1, ULP2, BAR1, BET1, CFD1, MPH1, AIM21, REE1, YJL211C, CBP1, NUC1,
SET2, ERG20, FMP33, INO1, YJL152W, SMT1, IDS2, YAK1, RPB4, PAM16, MPP10, MHO1, SPC1, CAL4, OPI3, MOG1, VPS25, URA8, SOD1, ADO1, IBA57, XPT1, DOA1, SAC1, SPE1,
FAS1, PIR1, RPC25, LTV1, CWP2, CAB3, PSG1, MSN4, NUP120, TMA19, MMO1, MAE1, TFA1, TCD2, URB1, LAC1, CAP1, BYE1, AUR1, MET14, ECM9, TOF2, PAM17, YKR075C, RPL40B,
ESL2, LOT6, APC9, YLR108C, AHP1, USB1, CKI1, ACS2, UPS2, YLR171W, DPH5, TAG1, PEX13, CQD2, YLR257W, YLR278C, EXG1, HRI1, MID2, KAP95, RSC2, ARC18, ROM2, CSR1, DUS4,
YLR415C, YLR416C, VPS36, PHO84, GTR1, NGL3, PML39, URA5, WAR1, HMG1, YML009C-A, MRPL39, GIS4, VRL1, PLB1, ERG5, FAR8, RSF1, MCM1, MOT3, SDD2, RCO1, YMR084W, MYO5, PKR1,
EPO1, GID8, GAT2, YMR172C-A, DDR48, YMR173W-A, HSC82, COA6, SAP30, TDA1, ADE4, SCW10, FKS3, YMR306C-A, GAS1, YMR317W, SIP3, FOL1, VPS75, NAR1, LAP3, PDR16, YNL208W, RIO2, GCR2,
CHS1, SRP1, UBP10, NPR1, YNL179C, NOP13, PSD1, ASI2, PGA1, NSG2, CUZ1, YNL146W, MPF1, FYV6, KRE33, CPT1, NRK1, AVT4, PHO23, RHO2, EOS1, MLF3, MSK1, TOM7, YIP3,
YNL043C, PBI2, ACC1, HOL1, GRE2, PFK27, INO4, YOL107W, IRA2, MAM3, GPD2, ARG1, PSH1, YOL035C, SMC5, MDM38, DIS3, TAT2, SLG1, IRC23, YOR062C, TCB1, YVC1, CIM1, GAC1,
SYC1, PEX27, GEP3, NOC2, RPL33B, IRC13, TPO4, MOD5, HUA2, YOR314W-A, SFG1, FAA1, YOR318C, HSH49, MSC6, GDS1, RPS12, ALD4, SAM3, APM1, YPL257W, CLN2, BBP1, HFI1, HSP82,
YAR1, SSO1, FAS2, SRP72, MF(ALPHA)1, TRE1, SPT14, OYE3, DAP1, YPL162C, FMP30, ELP4, SSU1, GLR1, YDC1, MOT1, RPS9A, YTA6, YPL062W, SSN3, HAA1, SUT2, EAF3, YME1, YOP1,
VMA13, HOS1, TMH18, MRPL51, RGC1, YPR150W, KRE6, GPH1, ACS1, FLC2, CDC19, SSA1, EFB1, VPS8, SRO77, YBL029W, SLA1, PDR3, DSF2, FLR1, CDS1, RKM3, QDR3, TSC3, NRG2,
BAP2, TAT1, TEC1, YBR085C-A, GWT1, IML2, YJL052C-A, TDH1, UBX6, YBR182C-A, YCL012C, YDR210C-C, YDR316W-B, YDR316W-A, LSO2, YIL046W-A, YKL068W-A, VMA9, YOR032W-A, YOR192C-A, YDR210C-D, YOR192C-B, YPR159C-A, YEL034C-A, YEL020C-B,
YER067C-A, YGL063C-A, YHL019W-A, YLR299C-A, YPL250W-A

lacZ - wt vs TF mutant (indirect evidence; Kennedy 1999, PMID 10209263). Strain SH2. Condition: Cells grown in the presence of inositol and choline. Genes negatively regulated (1):
ERG9

lacZ - wt vs TF mutant (indirect evidence; Wagner 1999, PMID 10407264). Strain S288c. Condition: repressor conditions/200 µM inositol + 2 mM choline. Genes positively regulated (1):
OPI1

lacZ - wt vs TF mutant (indirect evidence; Oshiro 2000, PMID 11016943). Strain S288c. Condition: Inositol presence. Genes positively regulated (1):
DPP1

 (Wenz 2001, PMID 11713312). Strain S288c. Genes regulated, sign not stated (2):
FAS1, FAS2

Microarray analysis - WT vs TF Deletion (indirect evidence; Santiago 2003, PMID 12871953). Strain BY4741. Condition: Grown overnight in SDI50 (1.7% yeast nitrogen base lacking inositol, 5% ammonium sulfate, 2% dextrose, 50 μM inositol, and 1 mM choline), after which diluted and grown in SDI50 at 30 °C to an absorbance of 0.7 at 600 nm. Transcription factor gene deletion. Genes positively regulated (2):
YDL241W, OPI3

Microarray analysis - wt vs TF mutant (indirect evidence; Santiago 2003, PMID 12871953). Strain BY4741. Condition: 30.C ; earl-log phase; Minimal medium (1.7% yeast nitrogen base lacking inositol, 5% ammonium sulfate, 2% dextrose, 50 M inositol, and 1 mM choline). Genes negatively regulated (8):
PRM7, YDL038C, RTS3, RTA1, YKR075C, PSD1, UGA2, MNC1

Microarray analysis - WT vs TF Deletion (indirect evidence; Santiago 2003, PMID 12871953). Strain BY4741. Condition: Grown overnight in SDI50 (1.7% yeast nitrogen base lacking inositol, 5% ammonium sulfate, 2% dextrose, 50 μM inositol, and 1 mM choline), after which diluted and grown in SDI50 at 30 °C to an absorbance of 0.7 at 600 nm. Transcription factor gene deletion. Genes negatively regulated (4):
AMS1, TPO2, DUR3, MMP1

Microarray analysis - wt vs TF mutant (indirect evidence; Santiago 2003, PMID 12871953). Strain BY4741. Condition: 30.C ; earl-log phase; Minimal medium (1.7% yeast nitrogen base lacking inositol, 5% ammonium sulfate, 2% dextrose, 50 M inositol, and 1 mM choline). Genes positively regulated (5):
MET13, MTD1, BIO5, CRC1, CIT3

CAT - wt vs TF mutant (indirect evidence; Almaguer 2004, PMID 15145930). Strain S288c. Condition: Without inositol 0,2mM KH2PO4. Genes positively regulated (1):
GIT1
